Possible Homo sapiens genes, matched automatically to the figure's text: SUZ12, EZH2, EED, JARID2, SET, FBXW7, PHF8, NOTCH1, MAML1

Paper: PMC4209203
Pathway figure: Contrasting roles for histone 3 lysine 27 demethylases in acute lymphoblastic leukemia
